Hypothesized role of NAA in cancer cells as an alternative source of acetyl-CoA for specific transcription factor acetylation in place of citrate
Acetate Revisited: A Key Biomolecule at the Nexus of Metabolism, Epigenetics, and Oncogenesis – Part 2: Acetate and ACSS2 in Health and Disease. John R. Moffett, et al. Front Physiol. 2020;11:580171. PMC7693462, F4

Hypothesized role of NAA in cancer cells as an alternative source of acetyl-CoA for specific transcription factor acetylation in place of citrate. We propose that some transcription factors use the NAT8L-ASPA-ACSS2 pathway (“NAA pathway”) preferentially over the citrate-ACLY pathway. Activation of the hypoxia inducible factor-2 alpha (HIF-2α) transcription factor during hypoxia is shown as an example. Citrate synthesis is reduced due to the Warburg effect (possibly by direct NAA inhibition of ACLY) and NAA can act as an alternative acetyl-CoA source by the sequential actions of ASPA and ACSS2 (orange pathway). Both ASPA and ACSS2 have been shown to shuttle between the cytoplasm and nucleus. This general mechanism could be involved in a number of transcription factor signaling pathways. For example, transcription factor EB (TFEB), which controls autophagy, is responsive to NAA. See figure and text for additional details. ACLY, ATP citrate lyase; ACSS2, acyl-CoA short chain synthetase family member 2; ASPA, aspartoacylase; CBP, CREB binding protein (acetyltransferase); CS, citrate synthase; EPO, erythropoietin gene; EPOE, erythropoietin enhancer; HIF, hypoxia inducible factor; NAA, N-acetylaspartate; NAT8L, aspartate N-acetyltransferase (NAA synthase); and SIRT1, sirtuin-1 (deacetylase). Figure adapted from .

Candidate Homo sapiens genes, from OCR of the figure and alias matching: EPO, ACSS2, SIRT1, ASPA, ASPNAT, CS, ACLY
